# ITCH
Type: protein
Organism: Homo sapiens
Identifier: Q96J02
Protein name: E3 ubiquitin-protein ligase Itchy homolog

Curated causal relations that act on it:
- NUMB (Protein numb homolog) up-regulates ITCH by binding.
  Evidence (PMID 20818436; Homo sapiens): Numb activates the catalytic activity of itch, releasing it from an inhibitory intramolecular interaction between its homologous to e6-ap c-terminus and ww domains.
- PCBP2 (Poly(rC)-binding protein 2) up-regulates the activity of ITCH by binding.
  Evidence (PMID 19881509; Homo sapiens, HEK-293T cell): Only AIP4 associated with PCBP2 and caused MAVS degradation. The interaction between PCBP2 and AIP4 was abrogated when the linker region or WB2 of PCBP2 was deleted, which confirmed our previous data indicating that this region was critical for PCBP2-mediated degradation of MAVS
- RNF11 (RING finger protein 11) up-regulates the activity of ITCH by binding.
  Evidence (PMID 19131965; Homo sapiens, breast cancer cell): Rnf11, together with tax1bp1 and itch, is an essential component of an a20 ubiquitin-editing protein complex; rnf11 is required for a20 to interact with and inactivate rip1 to inhibit tnf-mediated nf-_kb activation.
- SPART (Spartin) up-regulates the activity of ITCH by binding.
  Evidence (PMID 19580544; Homo sapiens): Cytosolic endogenous spartin is mono-ubiquitinated and we demonstrate that it interacts via a PPXY motif with the ubiquitin E3 ligases AIP4 [atrophin-interacting protein 4; ITCH (itchy E3 ubiquitin protein ligase homologue] [corrected] and AIP5 (WWP1). Surprisingly, the PPXY motif, AIP4 and AIP5 are not required for spartin's ubiquitination, and so we propose that spartin acts as an adaptor for these proteins.
- AKT1 (RAC-alpha serine/threonine-protein kinase) up-regulates the quantity of ITCH by phosphorylation at Ser257 (PSRPPRPsRPPPPTP).
  Evidence (PMID 30517763; Homo sapiens, MDA-MB-231 cell): AKT1-mediated phosphorylation of ITCH at Ser257 drives its nuclear translocation
- ATM (Serine-protein kinase ATM) up-regulates the activity of ITCH by phosphorylation at Ser162 (TCSENGVsLCLPRLE).
  Evidence (PMID 23435430; Homo sapiens): Here we uncover ATM as a novel positive modulator of ITCH E3-ubiquitin ligase activity. A single residue on ITCH protein, S161, which is part of an ATM SQ consensus motif, is required for ATM-dependent activation of ITCH.
- MAPK8 (Mitogen-activated protein kinase 8) up-regulates the activity of ITCH by phosphorylation at Ser240 (RRVSGNNsPSLSNGG), Thr263 (PSRPPPPtPRRPASV), Ser273 (RPASVNGsPSATSES).
  Evidence (PMID 16446428; Homo sapiens, HEK-293 cell): Itch undergoes JNK1-mediated phosphorylation that greatly enhances its enzymatic activity. To investigate how phosphorylation activates an E3 Ub ligase we have identified the JNK1 phosphorylation sites within Itch as S199, S232, and T222
  Evidence (PMID 16469705; Mus musculus, hepatocyte): This is not due to direct c-FLIP phosphorylation but depends on JNK-mediated phosphorylation and activation of the E3 ubiquitin ligase Itch,
  Evidence (PMID 15358865; Mus musculus, helper T-lymphocyte): Activation of the Jun amino-terminal kinase (JNK) mitogen-activated protein kinase cascade after T cell stimulation accelerated degradation of c-Jun and JunB through phosphorylation-dependent activation of the E3 ligase Itch.
- MAPK8 (Mitogen-activated protein kinase 8) up-regulates ITCH by phosphorylation.
  Evidence (PMID 16469705; Homo sapiens): Here we show that tnfalpha-mediated jnk activation accelerates turnover of the nf-kappab-induced antiapoptotic protein c-flip, an inhibitor of caspase-8. This is not due to direct c-flip phosphorylation but depends on jnk-mediated phosphorylation and activation of the e3 ubiquitin ligase itch, which specifically ubiquitinates c-flip and induces its proteasomal degradation.
- Ub:E2 (complex: E2 conjugating enzyme, Ubiquitin) up-regulates the activity of ITCH by ubiquitination.
  Evidence (PMID 34199813; Homo sapiens): The ubiquitination process is mediated sequentially by three classes of enzymes consisting of a Ub-activating enzyme E1, a Ub-conjugating enzyme E2, and a Ub ligase E3. Ub is first activated by E1 in an adenosine 5′-triphosphate (ATP)-dependent manner t
- CSK (Tyrosine-protein kinase CSK) down-regulates the activity of ITCH by phosphorylation.
  Evidence (PMID 16888620; Homo sapiens, HEK-293 cell): CISK strongly interacts and colocalizes with the E3 ubiquitin ligase AIP4, which is important for the ubiquitin-dependent lysosomal degradation of CXCR4. Moreover, the observed inhibition is both dependent on the interaction between CISK and AIP4 and on the activation status of CISK. Consistent with this, an activated form of CISK but not of the related kinase SGK1 phosphorylates specific sites of AIP4 in vitro.
- FYN (Tyrosine-protein kinase Fyn) down-regulates the activity of ITCH by phosphorylation at Tyr420 (QFNQRFIyGNQDLFA).
  Evidence (PMID 16387660; Mus musculus, helper T-lymphocyte): Tyrosine phosphorylation of Itch appears to reduce its interaction with its substrate JunB. The turnover of JunB is accelerated in Fyn-deficient T cells, which is further reconstituted by Itch Tyr371 mutation